Category: Familial aplasia of the vermis
Organism: Homo sapiens
Source: DisGeNet, disease

Members (19):
- AHI1, ARL13B, ARMC9, B9D1, CEP104, CEP120, CEP41, CPLANE1, CSPP1, HYLS1, INPP5E, KATNIP, KIAA0586, MKS1, PIBF1, TCTN1, TCTN2, TMEM237, TMEM67